Curated model of A. baumannii ATCC 19606 (BioModels MODEL2406250008): CYTD transport
Organism: Acinetobacter baumannii ATCC 19606 = CIP 70.34 = JCM 6841
1 reaction and 1 gene.

1. Cytidine:proton symporter (R877)
   External Cytidine [extracellular] + External H+ [extracellular] => Cytidine [cytoplasm] + H+ [cytoplasm]
   Genes: PROKKA_00205